Pathway: IMP biosynthesis via de novo pathway
Organism: Legionella pneumophila (strain Paris)

Class: Purine metabolism

Sub-pathway: 5-amino-1-(5-phospho-D-ribosyl)imidazole-4-carboxamide from 5-amino-1-(5-phospho-D-ribosyl)imidazole-4-carboxylate
Step 1 of 2: Phosphoribosylaminoimidazole-succinocarboxamide synthase, gene purC (lpp1647), UniProt Q5X4M9, EC 6.3.2.6
  5-amino-1-(5-phospho-D-ribosyl)imidazole-4-carboxylate + L-aspartate + ATP = (2S)-2-[5-amino-1-(5-phospho-beta-D-ribosyl)imidazole-4-carboxamido]succinate + ADP + phosphate + 2 H(+) [RHEA:22628]
  Evidence for the pathway: by sequence model
